MNXR206418: reaction in the MetaNetX namespace

Reaction: Probenecid Acyl Beta-D-Glucuronide (MNXM1560733) [side 1] + H(+) (MNXM1) [side 1] + ADP (MNXM40333) [side 1] + phosphate (MNXM9) [side 1] = Probenecid Acyl Beta-D-Glucuronide (MNXM1560733) [side 2] + ATP (MNXM3) [side 1] + H2O (WATER) [side 1]
Mass and charge balanced. Transport between compartments.

The same reaction in each source database:
- VMH PROB_GLCabc: Water [cytosol] + ATP [cytosol] + Probenecid Acyl Beta-D-Glucuronide [extracellular] => h [cytosol] + ADP [cytosol] + hydrogenphosphate [cytosol] + Probenecid Acyl Beta-D-Glucuronide [cytosol]
